# elongator complex protein 6
KEGG ortholog K11377
Symbol: ELP6

## Genes in model organisms
  Homo sapiens (human): ELP6
  Mus musculus (house mouse): Elp6
  Drosophila melanogaster (fruit fly): Elp6
  Saccharomyces cerevisiae (budding yeast): ELP6
  Arabidopsis thaliana (thale cress): ELP6
  Rattus norvegicus (rat): Elp6
  Oryza sativa japonica (Japanese rice): 4332463
